dibutyl phthalate
Type: chemical
Organism: Homo sapiens
Identifier: CHEBI:535597

Targets:
dibutyl phthalate (chemical) up-regulates the activity of PPARA by chemical activation. PMID 33508418